Organism: Synechococcus sp. (strain CC9902)

Member: Light-independent protochlorophyllide reductase subunit B, gene chlB (Syncc9902_1620), UniProt Q3AWT5, EC 1.3.7.7
  chlorophyllide a + oxidized 2[4Fe-4S]-[ferredoxin] + 2 ADP + 2 phosphate = protochlorophyllide a + reduced 2[4Fe-4S]-[ferredoxin] + 2 ATP + 2 H2O [RHEA:28202]
  Cofactors: [4Fe-4S] cluster
  Evidence for the pathway: by sequence model
Member: Light-independent protochlorophyllide reductase iron-sulfur ATP-binding protein, gene chlL (Syncc9902_1621), UniProt Q3AWT4, EC 1.3.7.7
  chlorophyllide a + oxidized 2[4Fe-4S]-[ferredoxin] + 2 ADP + 2 phosphate = protochlorophyllide a + reduced 2[4Fe-4S]-[ferredoxin] + 2 ATP + 2 H2O [RHEA:28202]
  Cofactors: [4Fe-4S] cluster
  Evidence for the pathway: by sequence model
Member: Light-independent protochlorophyllide reductase subunit N, gene chlN (Syncc9902_1619), UniProt Q3AWT6, EC 1.3.7.7
  chlorophyllide a + oxidized 2[4Fe-4S]-[ferredoxin] + 2 ADP + 2 phosphate = protochlorophyllide a + reduced 2[4Fe-4S]-[ferredoxin] + 2 ATP + 2 H2O [RHEA:28202]
  Cofactors: [4Fe-4S] cluster
  Evidence for the pathway: by sequence model

Pathway: chlorophyll biosynthesis (light-independent) (porphyrin-containing compound metabolism) in Synechococcus sp. (strain CC9902).
